mhc1ufa (ZFIN:ZDB-GENE-010116-10)
GO-CAM causal activity model. Organism: Danio rerio.

Annotated activities:
- mhc1ufa acts causally upstream of or within response to bacterium [direct assay: PMID 15829308]